MNXR163258: Transport of ValTrpVal, Extracellular

Reaction: PMF [side 1] + Valyl-Tryptophanyl-Valine [side 1] = PMF [side 2] + Valyl-Tryptophanyl-Valine [side 2]
Mass and charge balanced. Transport between compartments.
Compounds:
- PMF (MNXM01; mnx:PMF), H, charge 1, SMILES [H+]
- Valyl-Tryptophanyl-Valine (MNXM744981; biggM:valtrpval), C21H30N4O4, charge 0, SMILES CC(C)[C@@H](N)C(=O)N[C@@H](CC1=CNC2=C1C=CC=C2)C(=O)N[C@@H](C(=O)O)C(C)C

The same reaction in each source database:
- BiGG VALTRPVALt (Transport of ValTrpVal, Extracellular): H+ [cytosol] + Valyl-Tryptophanyl-Valine [cytosol] = H+ [extracellular] + Valyl-Tryptophanyl-Valine [extracellular]
- VMH VALTRPVALt: h [extracellular] + Valyl-Tryptophanyl-Valine [extracellular] => h [cytosol] + Valyl-Tryptophanyl-Valine [cytosol]
